glutamyl-(2-(((3,4-dihydro-2,5,7,8-tetramethyl-2-(4,8,12-trimethyltridecyl)-2H-1-benzopyran-6-yl)oxy)carbonyl)-3-((2-(1H-indol-3-yl)ethyl)amino)-3-oxopropyl)-cysteinyl-glycine sodium salt
Mus musculus, Comparative Toxicogenomics Database, MeSH C475739

Interactions in context:
- glutamyl-(2-(((3,4-dihydro-2,5,7,8-tetramethyl-2-(4,8,12-trimethyltridecyl)-2H-1-benzopyran-6-yl)oxy)carbonyl)-3-((2-(1H-indol-3-yl)ethyl)amino)-3-oxopropyl)-cysteinyl-glycine sodium salt inhibits the reaction [Lipopolysaccharides results in increased localization of CD14 protein] (PMID 21276822)
- glutamyl-(2-(((3,4-dihydro-2,5,7,8-tetramethyl-2-(4,8,12-trimethyltridecyl)-2H-1-benzopyran-6-yl)oxy)carbonyl)-3-((2-(1H-indol-3-yl)ethyl)amino)-3-oxopropyl)-cysteinyl-glycine sodium salt inhibits the reaction [[Lipopolysaccharides results in increased activity of IRAK1 protein] which results in increased phosphorylation of CHUK protein] (PMID 21276822)
- glutamyl-(2-(((3,4-dihydro-2,5,7,8-tetramethyl-2-(4,8,12-trimethyltridecyl)-2H-1-benzopyran-6-yl)oxy)carbonyl)-3-((2-(1H-indol-3-yl)ethyl)amino)-3-oxopropyl)-cysteinyl-glycine sodium salt inhibits the reaction [[Lipopolysaccharides results in increased activity of IRAK1 protein] which results in increased phosphorylation of IKBKB protein] (PMID 21276822)
- glutamyl-(2-(((3,4-dihydro-2,5,7,8-tetramethyl-2-(4,8,12-trimethyltridecyl)-2H-1-benzopyran-6-yl)oxy)carbonyl)-3-((2-(1H-indol-3-yl)ethyl)amino)-3-oxopropyl)-cysteinyl-glycine sodium salt inhibits the reaction [Lipopolysaccharides results in increased expression of IL1B mRNA] (PMID 21276822)
- glutamyl-(2-(((3,4-dihydro-2,5,7,8-tetramethyl-2-(4,8,12-trimethyltridecyl)-2H-1-benzopyran-6-yl)oxy)carbonyl)-3-((2-(1H-indol-3-yl)ethyl)amino)-3-oxopropyl)-cysteinyl-glycine sodium salt inhibits the reaction [Lipopolysaccharides results in increased secretion of IL1B protein] (PMID 21276822)
- glutamyl-(2-(((3,4-dihydro-2,5,7,8-tetramethyl-2-(4,8,12-trimethyltridecyl)-2H-1-benzopyran-6-yl)oxy)carbonyl)-3-((2-(1H-indol-3-yl)ethyl)amino)-3-oxopropyl)-cysteinyl-glycine sodium salt inhibits the reaction [Lipopolysaccharides results in increased expression of IL6 mRNA] (PMID 21276822)
- glutamyl-(2-(((3,4-dihydro-2,5,7,8-tetramethyl-2-(4,8,12-trimethyltridecyl)-2H-1-benzopyran-6-yl)oxy)carbonyl)-3-((2-(1H-indol-3-yl)ethyl)amino)-3-oxopropyl)-cysteinyl-glycine sodium salt inhibits the reaction [Lipopolysaccharides results in increased secretion of IL6 protein] (PMID 21276822)
- glutamyl-(2-(((3,4-dihydro-2,5,7,8-tetramethyl-2-(4,8,12-trimethyltridecyl)-2H-1-benzopyran-6-yl)oxy)carbonyl)-3-((2-(1H-indol-3-yl)ethyl)amino)-3-oxopropyl)-cysteinyl-glycine sodium salt inhibits the reaction [Lipopolysaccharides results in increased localization of and results in increased activity of NFKB1 protein] (PMID 21276822)
- glutamyl-(2-(((3,4-dihydro-2,5,7,8-tetramethyl-2-(4,8,12-trimethyltridecyl)-2H-1-benzopyran-6-yl)oxy)carbonyl)-3-((2-(1H-indol-3-yl)ethyl)amino)-3-oxopropyl)-cysteinyl-glycine sodium salt inhibits the reaction [Lipopolysaccharides results in increased expression of NOS2 mRNA] (PMID 21276822)
- glutamyl-(2-(((3,4-dihydro-2,5,7,8-tetramethyl-2-(4,8,12-trimethyltridecyl)-2H-1-benzopyran-6-yl)oxy)carbonyl)-3-((2-(1H-indol-3-yl)ethyl)amino)-3-oxopropyl)-cysteinyl-glycine sodium salt inhibits the reaction [Lipopolysaccharides results in increased secretion of NOS2 protein] (PMID 21276822)
- glutamyl-(2-(((3,4-dihydro-2,5,7,8-tetramethyl-2-(4,8,12-trimethyltridecyl)-2H-1-benzopyran-6-yl)oxy)carbonyl)-3-((2-(1H-indol-3-yl)ethyl)amino)-3-oxopropyl)-cysteinyl-glycine sodium salt inhibits the reaction [Lipopolysaccharides results in increased localization of and results in increased activity of RELA protein] (PMID 21276822)
- glutamyl-(2-(((3,4-dihydro-2,5,7,8-tetramethyl-2-(4,8,12-trimethyltridecyl)-2H-1-benzopyran-6-yl)oxy)carbonyl)-3-((2-(1H-indol-3-yl)ethyl)amino)-3-oxopropyl)-cysteinyl-glycine sodium salt inhibits the reaction [Lipopolysaccharides results in increased localization of TLR4 protein] (PMID 21276822)
- glutamyl-(2-(((3,4-dihydro-2,5,7,8-tetramethyl-2-(4,8,12-trimethyltridecyl)-2H-1-benzopyran-6-yl)oxy)carbonyl)-3-((2-(1H-indol-3-yl)ethyl)amino)-3-oxopropyl)-cysteinyl-glycine sodium salt inhibits the reaction [Lipopolysaccharides results in increased expression of TNF mRNA] (PMID 21276822)
- glutamyl-(2-(((3,4-dihydro-2,5,7,8-tetramethyl-2-(4,8,12-trimethyltridecyl)-2H-1-benzopyran-6-yl)oxy)carbonyl)-3-((2-(1H-indol-3-yl)ethyl)amino)-3-oxopropyl)-cysteinyl-glycine sodium salt inhibits the reaction [Lipopolysaccharides results in increased secretion of TNF protein] (PMID 21276822)
